Pathway figure: Three-Dimensional Collagen I Promotes Gemcitabine Resistance In Vitro in Pancreatic Cancer Cells through HMGA2-Dependent Histone Acetyltransferase Expression
Paper: Three-Dimensional Collagen I Promotes Gemcitabine Resistance In Vitro in Pancreatic Cancer Cells through HMGA2-Dependent Histone Acetyltransferase Expression. Surabhi Dangi-Garimella, et al. PLoS One. 2013;8(5):e64566. PMC3655998, F6
Text mining of the figure suggests these Homo sapiens genes: HMGA2, EP300, KAT2B

Caption: Previously, we had published that the collagen microenvironment induced HMGA2 expression [Dangi-Garimella S et al, ]. We now demonstrate that PDAC cells in the collagen microenvironment induce HMGA2-dependent HAT expression and histone H3 acetylation, suggesting that the collagen microenvironment promotes euchromatin formation. This signaling pathway allows PDAC cells to resist the effects of gemcitabine in the collagen microenvironment.
